MRPL35: innate immunity interactions
Curated in InnateDB. Organism: Homo sapiens.

APP interacts with MRPL35 (physical association). protein array, PMID 21832049